microRNA: hsa-miR-4282
Species: Homo sapiens
Database: miRTarBase
Content: experimentally tested microRNA to target interactions; genes are those of the organism named

Weak evidence from HITS-CLIP, PMID 19536157 (8):
SCOC, SPIDR, SETBP1, ZNF749, KCNQ5, DYRK4, MPLKIP, RBM41

Weak evidence from HITS-CLIP, PMID 21572407 (2):
- GLRX2 (glutaredoxin 2)
- PPP1R3D (protein phosphatase 1 regulatory subunit 3D)

Weak evidence from HITS-CLIP, PMID 23313552 (10):
GNS CENPQ PLA2G2C TIAL1 SFMBT2 GPR137C PDS5A SOD2 LMNB1 NECAB1

Weak evidence from HITS-CLIP, PMID 23824327 (57):
ADAT1 ADH5 ALDH18A1 ALDH6A1 ATXN7L1 C2orf15 C3orf36 CCDC171 CCS CD68 CDK9 CFAP418 CHCHD7 CLIC5 DCX DIO2 DMAC2L DNAJA1 DTX3L ENAH EPN2 FAM107A FKBP9 FOXO1 HDAC4
HRH4 IFNB1 INTU MAGI3 MIDEAS MIX23 MLF2 MRNIP NEDD1 OTUD7B PLA2G4E PLA2G7 PRDM10 QTMAN RALGAPA1 RASSF9 RORB RPP40 RPS6KA5 SFXN1 SLC8A1 SMS SP4 SPOP SRPK2
TFDP2 TLN1 TTF2 VASP VMP1 XRCC2 ZNF582

Weak evidence from HITS-CLIP, PMID 27418678 (6):
- EIF2AK2 (eukaryotic translation initiation factor 2 alpha kinase 2)
- FHL2 (four and a half LIM domains 2)
- LDHA (lactate dehydrogenase A)
- PELP1 (proline, glutamate and leucine rich protein 1)
- UGT2B11 (UDP glucuronosyltransferase family 2 member B11)
- ZNF587 (zinc finger protein 587)

Weak evidence from PAR-CLIP, HITS-CLIP, PMID 21572407 (1):
DBN1

Weak evidence from PAR-CLIP, PMID 20371350 (38):
- DEPDC1B (DEP domain containing 1B)
- PABPC4L (poly(A) binding protein cytoplasmic 4 like)
- LEPROT (leptin receptor overlapping transcript)
- SET (SET nuclear proto-oncogene)
- ACTB (actin beta)
- SPIN4 (spindlin family member 4)
- CSTF2 (cleavage stimulation factor subunit 2)
- HNRNPAB (heterogeneous nuclear ribonucleoprotein A/B)
- ZNF813 (zinc finger protein 813)
- ZYG11B (zyg-11 family member B, cell cycle regulator)
- ZBTB21 (zinc finger and BTB domain containing 21)
- NFYA (nuclear transcription factor Y subunit alpha)
- LCOR (ligand dependent nuclear receptor corepressor)
- CACNG1 (calcium voltage-gated channel auxiliary subunit gamma 1)
- TPD52 (tumor protein D52)
- ATP2B1 (ATPase plasma membrane Ca2+ transporting 1)
- TGOLN2 (trans-golgi network protein 2)
- MAPK8 (mitogen-activated protein kinase 8)
- REV3L (REV3 like, DNA directed polymerase zeta catalytic subunit)
- DUSP3 (dual specificity phosphatase 3)
- RABGEF1 (RAB guanine nucleotide exchange factor 1)
- TEF (TEF transcription factor, PAR bZIP family member)
- TARDBP (TAR DNA binding protein)
- SDE2 (spliceosome associated SDE2)
- KIF3A (kinesin family member 3A)
- RHOB (ras homolog family member B)
- PTMA (prothymosin alpha)
- EIF2AK4 (eukaryotic translation initiation factor 2 alpha kinase 4)
- PAWR (pro-apoptotic WT1 regulator)
- MTRNR2L3 (MT-RNR2 like 3 (pseudogene))
- EEF2 (eukaryotic translation elongation factor 2)
- TMOD3 (tropomodulin 3)
- ZNF567 (zinc finger protein 567)
- ZNF239 (zinc finger protein 239)
- HSPA4 (heat shock protein family A (Hsp70) member 4)
- HNRNPA0 (heterogeneous nuclear ribonucleoprotein A0)
- SKI (SKI proto-oncogene)
- QKI (QKI, KH domain containing RNA binding)

Weak evidence from PAR-CLIP, PMID 21572407 (40):
ARHGAP18 BLTP3A CACUL1 CBX3 CDC27 CHIC1 COCH CSTF2T DCAF7 DDX3X DNAJC28 EIF2S1 FKBP1A GALNT4 GFPT1 GIMAP4 GOLIM4 GRB2 HBP1 HIF1A HPRT1 INCENP LRIG3 MYZAP NPTN
NUTF2 PANK3 PCTP PDZRN4 POC1B-GALNT4 PTPRG RELCH RPS3 SMU1 TMEM192 TSPAN2 UEVLD VPS37A XKR4 ZXDA

Weak evidence from PAR-CLIP, PMID 22012620 (37):
- PARD6B (par-6 family cell polarity regulator beta)
- MBOAT2 (membrane bound glycerophospholipid O-acyltransferase 2)
- ISLR2 (immunoglobulin superfamily containing leucine rich repeat 2)
- MRPS16 (mitochondrial ribosomal protein S16)
- ACVR2B (activin A receptor type 2B)
- ZBTB5 (zinc finger and BTB domain containing 5)
- POU5F1B (POU class 5 homeobox 1B)
- TMPRSS12 (transmembrane serine protease 12)
- FEZ2 (fasciculation and elongation protein zeta 2)
- SRRM1 (serine and arginine repetitive matrix 1)
- MTRNR2L5 (MT-RNR2 like 5 (pseudogene))
- H2BC5 (H2B clustered histone 5)
- CDC50A (cell division cycle 50 P4-ATPase accessory subunit A)
- DGKH (diacylglycerol kinase eta)
- VCF1 (VCP nuclear cofactor family member 1)
- GARIN1A (golgi associated RAB2 interactor 1A)
- SLC7A11 (solute carrier family 7 member 11)
- GALNT7 (polypeptide N-acetylgalactosaminyltransferase 7)
- FMN2 (formin 2)
- CLCN3 (Cl-/H+ antiporter 3)
- ATRNL1 (attractin like 1)
- SAR1B (secretion associated Ras related GTPase 1B)
- USP9Y (ubiquitin specific peptidase 9 Y-linked)
- GOLGA3 (golgin A3)
- MTRNR2L7 (MT-RNR2 like 7 (pseudogene))
- BUB1 (BUB1 mitotic checkpoint serine/threonine kinase)
- YTHDF3 (YTH N6-methyladenosine RNA binding protein F3)
- GDNF (glial cell derived neurotrophic factor)
- UNKL (unk like zinc finger)
- USP46 (ubiquitin specific peptidase 46)
- LRIG2 (leucine rich repeats and immunoglobulin like domains 2)
- BTG1 (BTG anti-proliferation factor 1)
- SKP1 (S-phase kinase associated protein 1)
- CNBP (CCHC-type zinc finger nucleic acid binding protein)
- BKGD (beta-keto-L-gulonate decarboxylase)
- ETNK1 (ethanolamine kinase 1)
- ENPP6 (ectonucleotide pyrophosphatase/phosphodiesterase 6)

Weak evidence from PAR-CLIP, PMID 22100165 (30):
- ATAD2 (ATPase family AAA domain containing 2)
- CCNT2 (cyclin T2)
- CDX1 (caudal type homeobox 1)
- CMSS1 (cms1 ribosomal small subunit homolog)
- DSEL (dermatan sulfate epimerase like)
- GOLGA8A (golgin A8 family member A)
- GOLGA8B (golgin A8 family member B)
- HELZ (helicase with zinc finger)
- HINT1 (histidine triad nucleotide binding protein 1)
- JAG1 (jagged canonical Notch ligand 1)
- KCNAB1 (potassium voltage-gated channel subfamily A regulatory beta subunit 1)
- LRRC1 (leucine rich repeat containing 1)
- MAP1B (microtubule associated protein 1B)
- MRPL17 (mitochondrial ribosomal protein L17)
- MSI2 (musashi RNA binding protein 2)
- NRCAM (neuronal cell adhesion molecule)
- PCBD2 (pterin-4 alpha-carbinolamine dehydratase 2)
- PCNX1 (pecanex 1)
- PGGT1B (protein geranylgeranyltransferase type I subunit beta)
- RBMS3 (RNA binding motif single stranded interacting protein 3)
- RCOR1 (REST corepressor 1)
- RHEBP1 (RHEB pseudogene 1)
- SCARF1 (scavenger receptor class F member 1)
- SLC16A6 (solute carrier family 16 member 6)
- SPTY2D1 (SPT2 chromatin protein domain containing 1)
- TRA2B (transformer 2 beta homolog)
- WDR26 (WD repeat domain 26)
- ZMAT3 (zinc finger matrin-type 3)
- ZNF654 (zinc finger protein 654)
- ZSCAN21 (zinc finger and SCAN domain containing 21)

Weak evidence from PAR-CLIP, PMID 22291592 (1):
TCF15

Weak evidence from PAR-CLIP, PMID 23446348 (23):
- AMD1 (adenosylmethionine decarboxylase 1)
- ATP13A3 (ATPase 13A3)
- COPS8 (COP9 signalosome subunit 8)
- DEPDC1 (DEP domain containing 1)
- EDEM3 (ER degradation enhancing alpha-mannosidase like protein 3)
- EMC7 (ER membrane protein complex subunit 7)
- KBTBD8 (kelch repeat and BTB domain containing 8)
- KLHL15 (kelch like family member 15)
- NUDT3 (nudix hydrolase 3)
- NUP50 (nucleoporin 50)
- OTUD4 (OTU deubiquitinase 4)
- PEX5L (peroxisomal biogenesis factor 5 like)
- PNISR (PNN interacting serine and arginine rich protein)
- PNRC2 (proline rich nuclear receptor coactivator 2)
- RAB5C (RAB5C, member RAS oncogene family)
- RAN (RAN, member RAS oncogene family)
- RPS23 (ribosomal protein S23)
- SHMT1 (serine hydroxymethyltransferase 1)
- TIMD4 (T cell immunoglobulin and mucin domain containing 4)
- TTPAL (alpha tocopherol transfer protein like)
- VHL (von Hippel-Lindau tumor suppressor)
- ZNF264 (zinc finger protein 264)
- ZNF623 (zinc finger protein 623)

Weak evidence from PAR-CLIP, PMID 23592263 (25):
PPIL4, KLHL11, TEX9, MARCKS, RIMOC1, CCPG1, GADD45A, CDKN1B, MZT1, CASP16P, PDE4D, SON, KANSL1, DICER1, FAM217B, YTHDF1, POLR1F, SERP1, PEBP1, DCTN4, NR3C1, SEC23A, CPEB2, RO60, KIF5B

Weak evidence from PAR-CLIP, PMID 23708386 (1):
EDN3

Weak evidence from PAR-CLIP, PMID 24398324 (6):
FRK, CDC37L1, DCP2, SMG1, PARP15, E2F7

Weak evidence from PAR-CLIP, PMID 26701625 (3):
- EPC1 (enhancer of polycomb 1)
- MDM2 (MDM2 proto-oncogene)
- TPM3 (tropomyosin 3)

Weak evidence from PAR-CLIP, PMID 27292025 (5):
- CD9 (CD9 molecule)
- GMNN (geminin DNA replication inhibitor)
- GTF3C4 (general transcription factor IIIC subunit 4)
- RETSAT (retinol saturase)
- SLC10A7 (solute carrier family 10 member 7)
